Pathway: 7-cyano-7-deazaguanine biosynthesis
Organism: Acinetobacter baylyi (strain ATCC 33305 / BD413 / ADP1)

Class: Purine metabolism

Member: 7-cyano-7-deazaguanine synthase, gene queC (ACIAD2601), UniProt Q6F9A3, EC 6.3.4.20
  7-carboxy-7-carbaguanine + NH4(+) + 2 ATP => 7-cyano-7-carbaguanine + 2 AMP + 2 diphosphate + 2 H(+) [RHEA:27982]
  7-carboxy-7-carbaguanine + ATP + H(+) => 7-carboxyadenylyl-7-carbaguanine + diphosphate [RHEA:85175]
  7-carboxyadenylyl-7-carbaguanine + NH4(+) => 7-amido-7-carbaguanine + AMP + 2 H(+) [RHEA:85179]
  7-amido-7-carbaguanine + ATP => 7-iminomethyladenylyl-7-carbaguanine + diphosphate [RHEA:85183]
  7-iminomethyladenylyl-7-carbaguanine => 7-cyano-7-carbaguanine + AMP + H(+) [RHEA:85187]
  Cofactors: Zn(2+)
  Function: Catalyzes the ATP-dependent conversion of 7-carboxy-7-deazaguanine (CDG) to 7-cyano-7-deazaguanine (preQ(0)).
  Evidence for the pathway: by sequence model
